A glycan

## Properties
  Mass: 342.3
  Composition: (Glc)2

The glycan described above: Isomaltose
KEGG glycan G01318
Also called: Hunterioside; (Glc)2

## Comment
  Same as: C00252

## References
  Omichi K and Hase S. Determination of the linkage positions of reducing-end residues of oligosaccharides by partial periodate oxidation of pyridylaminated derivatives. Anal Biochem 227:404-7 (1995) PMID:7573970
  Jackson P. The analysis of fluorophore-labeled glycans by high-resolution polyacrylamide gel electrophoresis. Anal Biochem 216:243-52 (1994) PMID:8179179
